Candidate Homo sapiens genes, from OCR of the figure and alias matching: C4BPA, CFI, CFH, C4B, COPA, CFB, TPM2, ENPP4, GJA1, FETUB, CRISPLD2, TSG101, ALPL, GFPT2, C5, C3, GFPT1, AGT, C7, FTH1, AP1B1, SERPIND1, FBLN1, POLQ, VTN, IGLL5, ANXA4, KNG1, F2, NUCB2, FGB, CLU, SERPING1, SERPINC1, FGG, GC, PLG, HRG, CP, SERPINF2, FGA, EN1, ALB, AMBP, SERPINA3, ITIH1, CLEC3B, APOH, A1BG, A2M, AKAP12, TF, HPX, BPIFA2, APOA1, HPR, S100A13, MGAM, APOA2, HSPG2, ITIH2, KRT73, ADIPOQ, TTR, CES1, DIABLO, GSN, TGFBI, AOC3, PTX3, HBB, HBA2
Candidate Mus musculus genes, from OCR of the figure and alias matching: Cfi, Cfh, C4b, Copa, Cfb, Tpm2, Enpp4, Gja1, Fetub, Crispld2, Tsg101, Alpl, Gfpt2, C3, Gfpt1, Agt, C7, Fth1, Ap1b1, Serpind1, Fbln1, Polq, Vtn, Anxa4, Kng1, F2, Nucb2, Fgb, Clu, Serping1, Serpinc1, Fgg, Gc, Plg, Hrg, Cp, Serpinf2, Fga, En1, Pt, Alb, Ambp, Itih1, Clec3b, Apoh, A1bg, A2m, Akap12, Hpx, Bpifa2, Apoa1, S100a13, Mgam, Apoa2, Hspg2, Itih2, Krt73, Adipoq, Ttr, Diablo, Gsn, Tgfbi, Aoc3, Ptx3, Aap, Hbb

Caption: Interaction network of proteins underexpressed in in vitro matured cumulus complexes (interaction confidence: high (> 0.7), database matches n = 82). Highly enriched KEGG pathway in the group of underrepresented proteins is the complement and coagulation cascade (red nodes, pathway ID 04610; n = 21; false discovery rate 1.3e− 32). The proteins of the complement cascade are represented by the red nodes within the yellow circle (n = 8), whereas the proteins of the coagulation cascade are within the blue circle (n = 13)
Paper: Analysis of the equine “cumulome” reveals major metabolic aberrations after maturation in vitro. Jasmin Walter, et al. BMC Genomics. 2019;20:588. PMC6637639, F1
Pathway figure: Interaction network of proteins underexpressed in in vitro matured cumulus complexes (interaction confidence: high (> 0.7), database matches n = 82)
